Valine/tyrosine/tryptophan amino-acid permease 1 (TAT1, YBR069C, UniProt P38085); also called Tyrosine and tryptophan amino acid transporter 1

Organism: Saccharomyces cerevisiae S288C
Location: Membrane; Multi-pass membrane protein
General function: Involved in transport
Specific function: High-affinity transport of valine and tyrosine. Low- affinity transport of tryptophan. Can also transport L-cysteine

Metabolites
L-Isoleucine; L-Cysteine; L-Tryptophan; L-Valine; L-Threonine; L-Tyrosine; L-Histidine; L-Leucine; hydron

Gene Ontology
Component: membrane part; intrinsic to membrane; integral to membrane; cell part; membrane
Function: transporter activity; transmembrane transporter activity; active transmembrane transporter activity; amine transmembrane transporter activity; amino acid transmembrane transporter activity
Process: amine transport; amino acid transport; transmembrane transport; establishment of localization; transport

References
PMID 7523855, PMID 7813418, PMID 7985423, PMID 10467005, PMID 11875433, PMID 14562106, PMID 14557538, PMID 15665377, PMID 16847258, PMID 17330950, PMID 17287358, PMID 17563356, PMID 18407956